[5-(aminomethyl)furan-3-yl]methyl phosphate kinase
KEGG reaction R11039

[Equation]
[5-(Aminomethyl)furan-3-yl]methyl phosphate + ATP <=> [5-(Aminomethyl)furan-3-yl]methyl diphosphate + ADP

[Compounds]
ATP (C00002, C10H16N5O13P3)
ADP (C00008, C10H15N5O10P2)
[5-(Aminomethyl)furan-3-yl]methyl phosphate (C21068, C6H10NO5P)
[5-(Aminomethyl)furan-3-yl]methyl diphosphate (C21069, C6H11NO8P2)

[Substrate-product pairs]
ATP / ADP (RC00002)
[5-(Aminomethyl)furan-3-yl]methyl phosphate / [5-(Aminomethyl)furan-3-yl]methyl diphosphate (RC00002)

[Pathways]
Methane metabolism (map00680)
Metabolic pathways (map01100)
Biosynthesis of cofactors (map01240)

[Modules]
Methanofuran biosynthesis (M00935)

[Enzymes]
[5-(aminomethyl)furan-3-yl]methyl phosphate kinase (EC 2.7.4.31)

[Orthologs]
5-(aminomethyl)-3-furanmethanol phosphate kinase (mfnE, K07144)

[Cross-references]
RHEA: 47839
